Curated chemical-gene interactions, Comparative Toxicogenomics Database (part 110 of 110)
Organism: Homo sapiens

- the compound inhibits the reaction [Curcumin results in increased phosphorylation of TP53 protein] (PMID 19020741)
- the compound results in increased phosphorylation of and results in increased expression of TP53 protein (PMID 23274516)
- TP53 protein results in increased susceptibility to the compound (PMID 23274516)
- the compound inhibits the reaction [nuciferine results in increased expression of UCP1 mRNA] (PMID 35565866)
- Alpha-Amanitin inhibits the reaction [the compound results in decreased expression of ULK1 protein] (PMID 37329965)
- the compound inhibits the reaction [Artesunate results in increased phosphorylation of ULK1 protein] (PMID 33002460)
- the compound inhibits the reaction [Oligomycins results in increased expression of ULK1 mRNA] (PMID 27629431)
- the compound inhibits the reaction [Oligomycins results in increased expression of ULK1 protein] (PMID 27629431)
- the compound inhibits the reaction [sodium arsenite results in increased phosphorylation of ULK1 protein] (PMID 38101599)
- the compound inhibits the reaction [tris(1,3-dichloro-2-propyl)phosphate results in increased phosphorylation of ULK1 protein] (PMID 28025121)
- the compound promotes the reaction [cobaltous chloride results in increased expression of VIM protein] (PMID 35248696)
- the compound inhibits the reaction [pachymic acid results in increased expression of XBP1 protein] (PMID 35524978)

Effects on cell and tissue processes:
- the compound inhibits the reaction [[Dexamethasone co-treated with ascorbate-2-phosphate co-treated with beta-glycerophosphoric acid] results in increased alkaline phosphatase activity], in Dental Pulp, Mesenchymal Stem Cells, Cells, Cultured (PMID 23111315)
- the compound inhibits the reaction [[[Dexamethasone co-treated with ascorbate-2-phosphate co-treated with beta-glycerophosphoric acid] results in increased osteoblast differentiation] which results in increased alkaline phosphatase activity], in Dental Pulp, Mesenchymal Stem Cells, Cells, Cultured (PMID 23111315)
- the compound inhibits the reaction [Nicotine promotes the reaction [[Dextran Sulfate results in increased positive regulation of protein serine/threonine kinase activity] which results in increased AMP-activated protein kinase activity]], in Colon, Epithelial Cells, Cells, Cultured (PMID 31926917)
- [the compound results in decreased positive regulation of peptidyl-threonine phosphorylation] which results in decreased AMP-activated protein kinase activity, in Lung, Cell Line, Tumor (PMID 27629431)
- [the compound results in increased negative regulation of protein serine/threonine kinase activity] which results in decreased AMP-activated protein kinase activity, in Hep G2 Cells (PMID 33838154)
- 3-methyladenine inhibits the reaction [the compound results in increased apoptotic process], in U937 Cells (PMID 31900833)
- 3-methyladenine inhibits the reaction [Sirolimus promotes the reaction [the compound results in increased apoptotic process]], in U937 Cells (PMID 31900833)
- Chloroquine inhibits the reaction [Sirolimus promotes the reaction [the compound results in increased apoptotic process]], in U937 Cells (PMID 31900833)
- the compound inhibits the reaction [Hydrogen inhibits the reaction [APP protein results in increased apoptotic process]], in Brain, Cell Line, Tumor (PMID 26271894)
- the compound inhibits the reaction [Penfluridol results in increased apoptotic process], in Esophagus, Cell Line, Tumor (PMID 35530161)
- the compound inhibits the reaction [Quinacrine results in increased apoptotic process], in Brain, Cell Line, Tumor (PMID 35724837)
- the compound inhibits the reaction [Resveratrol inhibits the reaction [Rotenone results in increased apoptotic process]], in Neurons, Cell Line, Tumor (PMID 21778691)
- the compound inhibits the reaction [vosaroxin results in increased apoptotic process], in HeLa Cells (PMID 29800573)
- the compound promotes the reaction [Rotenone results in increased apoptotic process], in Neurons, Cell Line, Tumor (PMID 21778691)
- the compound promotes the reaction [Sirolimus results in increased apoptotic process], in U937 Cells (PMID 31900833)
- the compound results in increased apoptotic process, in U937 Cells (PMID 31900833)
- Sirolimus promotes the reaction [the compound results in increased apoptotic process], in U937 Cells (PMID 31900833)
- the compound inhibits the reaction [Agmatine inhibits the reaction [[Palmitic Acid affects ATP metabolic process] which results in decreased abundance of Adenosine Triphosphate]], in Microvessels, Endothelial Cells, Cell Line, Intracellular Space (PMID 35747990)
- the compound inhibits the reaction [Resveratrol affects autophagic cell death], in Lung, Cell Line, Tumor (PMID 23680031)
- the compound inhibits the reaction [Sertraline results in increased autophagy], in Human Umbilical Vein Endothelial Cells (PMID 33124469)
- the compound results in decreased autophagy, in HT29 Cells (PMID 16990266)
- the compound results in decreased autophagy, in HeLa Cells (PMID 16990266)
- the compound inhibits the reaction [Drugs, Chinese Herbal inhibits the reaction [[Arachidonic Acid co-treated with Iron] results in increased cell death]], in Hep G2 Cells (PMID 27916511)
- the compound inhibits the reaction [Plant Extracts inhibits the reaction [[Arachidonic Acid co-treated with Iron] results in increased cell death]], in Hep G2 Cells (PMID 27916511)
- the compound inhibits the reaction [Hydrogen inhibits the reaction [APP protein results in decreased cell population proliferation]], in Brain, Cell Line, Tumor (PMID 26271894)
- the compound inhibits the reaction [N-methylisoindigotin results in decreased cell population proliferation], in Pancreas, Cell Line, Tumor (PMID 26887594)
- the compound inhibits the reaction [vosaroxin results in decreased cell population proliferation], in HeLa Cells (PMID 29800573)
- the compound results in decreased cell population proliferation, in HCT116 Cells (PMID 25024815)
- the compound inhibits the reaction [cordycepin inhibits the reaction [[Oleic Acid affects cellular lipid metabolic process] which results in increased abundance of Lipids]], in Hep G2 Cells (PMID 24286368)
- the compound inhibits the reaction [nuciferine inhibits the reaction [[Palmitic Acid affects cellular lipid metabolic process] which results in increased abundance of Lipids]], in Hep G2 Cells (PMID 35565866)
- 3-methyladenine inhibits the reaction [the compound promotes the reaction [Sirolimus results in decreased cellular metabolic process]], in U937 Cells (PMID 31900833)
- 3-methyladenine inhibits the reaction [the compound results in decreased cellular metabolic process], in U937 Cells (PMID 31900833)
- 3-methyladenine inhibits the reaction [Sirolimus promotes the reaction [the compound results in decreased cellular metabolic process]], in U937 Cells (PMID 31900833)
- 4-(4-fluorophenyl)-2-(4-hydroxyphenyl)-5-(4-pyridyl)imidazole inhibits the reaction [the compound results in decreased cellular metabolic process], in U937 Cells (PMID 31900833)
- Acetylcysteine inhibits the reaction [the compound results in decreased cellular metabolic process], in U937 Cells (PMID 31900833)
- benzoylcarbonyl-aspartyl-glutamyl-valyl-aspartyl-fluoromethyl ketone inhibits the reaction [the compound results in decreased cellular metabolic process], in U937 Cells (PMID 31900833)
- benzyloxycarbonylvalyl-alanyl-aspartyl fluoromethyl ketone inhibits the reaction [the compound results in decreased cellular metabolic process], in U937 Cells (PMID 31900833)
- Chloroquine inhibits the reaction [the compound promotes the reaction [Sirolimus results in decreased cellular metabolic process]], in U937 Cells (PMID 31900833)
- Chloroquine inhibits the reaction [the compound results in decreased cellular metabolic process], in U937 Cells (PMID 31900833)
- Chloroquine inhibits the reaction [Sirolimus promotes the reaction [the compound results in decreased cellular metabolic process]], in U937 Cells (PMID 31900833)
- the compound inhibits the reaction [Artesunate results in decreased cellular metabolic process], in Urinary Bladder, Cell Line, Tumor (PMID 33002460)
- the compound inhibits the reaction [Patulin results in decreased cellular metabolic process], in Kidney Tubules, Proximal, Cell Line, Transformed (PMID 35772596)
- the compound inhibits the reaction [Patulin results in decreased cellular metabolic process], in HEK293 Cells (PMID 35772596)
- the compound inhibits the reaction [Penfluridol results in decreased cellular metabolic process], in Esophagus, Cell Line, Tumor (PMID 35530161)
- the compound promotes the reaction [[Air Pollutants results in increased abundance of Particulate Matter] which results in decreased cellular metabolic process], in Bronchi, Epithelial Cells, Cell Line (PMID 29753072)
- the compound promotes the reaction [Silybin results in decreased cellular metabolic process], in Hep G2 Cells (PMID 34053323)
- the compound promotes the reaction [Silybin results in decreased cellular metabolic process], in Hepatocytes, Cell Line, Tumor (PMID 34053323)
- the compound promotes the reaction [Sirolimus results in decreased cellular metabolic process], in U937 Cells (PMID 31900833)
- the compound results in decreased cellular metabolic process, in Bronchi, Epithelial Cells, Cell Line (PMID 29753072)
- the compound results in decreased cellular metabolic process, in U937 Cells (PMID 31900833)
- FOXP3 protein inhibits the reaction [the compound results in decreased cellular metabolic process], in U937 Cells (PMID 31900833)
- PRKAA1 protein inhibits the reaction [the compound results in decreased cellular metabolic process], in U937 Cells (PMID 31900833)
- Sirolimus promotes the reaction [the compound results in decreased cellular metabolic process], in U937 Cells (PMID 31900833)
- the compound inhibits the reaction [cordycepin inhibits the reaction [[Oleic Acid affects cellular triglyceride homeostasis] which results in increased abundance of Triglycerides]], in Hep G2 Cells (PMID 24286368)
- the compound inhibits the reaction [S-allylcysteine inhibits the reaction [Fatty Acids, Nonesterified results in increased cholesterol biosynthetic process]], in Hep G2 Cells (PMID 23465592)
- the compound inhibits the reaction [cordycepin inhibits the reaction [[Oleic Acid affects cholesterol homeostasis] which results in increased abundance of Cholesterol]], in Hep G2 Cells (PMID 24286368)
- the compound inhibits the reaction [Agmatine inhibits the reaction [[Palmitic Acid affects cholesterol metabolic process] which results in increased abundance of Cholesterol]], in Microvessels, Endothelial Cells, Cell Line (PMID 35747990)
- the compound inhibits the reaction [[[Lipopolysaccharides results in increased expression of PTGS2 protein] which results in increased cyclooxygenase pathway] which results in increased abundance of Dinoprostone], in HCT116 Cells (PMID 30269738)
- the compound promotes the reaction [[Glucose co-treated with Palmitic Acid] results in decreased cytochrome-c oxidase activity], in Kidney Tubules, Proximal, Cell Line, Transformed, Mitochondria (PMID 39265716)
- the compound inhibits the reaction [azoxystrobin results in decreased fatty acid biosynthetic process], in Hep G2 Cells (PMID 24726979)
- the compound inhibits the reaction [[sodium arsenite affects glucose import] which results in decreased uptake of Glucose], in Hep G2 Cells (PMID 38734222)
- the compound results in decreased glucose import across plasma membrane, in HCT116 Cells (PMID 25024815)
- the compound affects glutathione biosynthetic process, in Bronchi, Epithelial Cells, Cell Line (PMID 29753072)
- the compound promotes the reaction [[Air Pollutants results in increased abundance of Particulate Matter] which affects glutathione biosynthetic process], in Bronchi, Epithelial Cells, Cell Line (PMID 29753072)
- the compound inhibits the reaction [[Patulin affects glutathione metabolic process] which results in decreased abundance of Glutathione], in Kidney Tubules, Proximal, Cell Line, Transformed (PMID 35772596)
- the compound inhibits the reaction [[Patulin affects glutathione metabolic process] which results in decreased abundance of Glutathione], in HEK293 Cells (PMID 35772596)
- the compound results in increased histone H3 acetylation, in Neurons, Cell Line, Tumor (PMID 21778691)
- the compound inhibits the reaction [SIRT3 protein promotes the reaction [erastin results in increased iron import into cell]], in HCT116 Cells (PMID 39291655)
- the compound inhibits the reaction [SIRT3 protein promotes the reaction [RSL3 compound results in increased iron import into cell]], in HCT116 Cells (PMID 39291655)
- the compound inhibits the reaction [sulforaphane results in increased iron import into cell], in HCT116 Cells (PMID 39291655)
- the compound results in decreased lactate biosynthetic process, in HCT116 Cells (PMID 25024815)
- the compound inhibits the reaction [[Patulin affects L-cystine transport] which results in decreased import of Cystine], in Kidney Tubules, Proximal, Cell Line, Transformed (PMID 35772596)
- the compound inhibits the reaction [[Patulin affects L-cystine transport] which results in decreased import of Cystine], in HEK293 Cells (PMID 35772596)
- the compound inhibits the reaction [caryophyllene inhibits the reaction [Palmitic Acid results in increased lipid biosynthetic process]], in Hep G2 Cells, Intracellular Space (PMID 27234712)
- the compound inhibits the reaction [Silybin results in decreased lipid biosynthetic process], in Prostate, Cell Line, Tumor (PMID 25294820)
- the compound results in increased lipid biosynthetic process, in Prostate, Cell Line, Tumor (PMID 25294820)
- the compound inhibits the reaction [gastrodin inhibits the reaction [Oleic Acid results in increased lipid catabolic process]], in Liver, Cell Line (PMID 26634892)
- the compound inhibits the reaction [Huangqin-Tang inhibits the reaction [Palmitic Acid results in increased lipid droplet formation]], in Sebaceous Glands, Cell Line (PMID 37142143)
- the compound inhibits the reaction [Agmatine inhibits the reaction [[Palmitic Acid affects lipid metabolic process] which results in increased abundance of Cholesterol]], in Microvessels, Endothelial Cells, Cell Line (PMID 35747990)
- the compound inhibits the reaction [Agmatine inhibits the reaction [[Palmitic Acid affects lipid metabolic process] which results in increased abundance of Triglycerides]], in Microvessels, Endothelial Cells, Cell Line (PMID 35747990)
- the compound inhibits the reaction [Resveratrol inhibits the reaction [Glucose results in increased lipid oxidation]], in Human Umbilical Vein Endothelial Cells (PMID 26188290)
- the compound inhibits the reaction [Resveratrol inhibits the reaction [[Glucose results in increased lipid oxidation] which results in increased abundance of Malondialdehyde]], in Human Umbilical Vein Endothelial Cells (PMID 26188290)
- the compound promotes the reaction [[[Glucose co-treated with Palmitic Acid] affects regulation of mitochondrial membrane potential] which results in increased mitochondrial depolarization], in Kidney Tubules, Proximal, Cell Line, Transformed, Mitochondria (PMID 39265716)
- the compound promotes the reaction [[Glucose co-treated with Palmitic Acid] results in increased mitochondrial depolarization], in Kidney Tubules, Proximal, Cell Line, Transformed, Mitochondria (PMID 39265716)
- the compound inhibits the reaction [PQQ Cofactor inhibits the reaction [Rotenone results in decreased mitochondrial proliferation]], in Bone Marrow, Cell Line, Tumor (PMID 32860006)
- the compound promotes the reaction [[Glucose co-treated with Palmitic Acid] results in decreased NADH dehydrogenase (ubiquinone) activity], in Kidney Tubules, Proximal, Cell Line, Transformed, Mitochondria (PMID 39265716)
- the compound affects negative regulation of cAMP-dependent protein kinase activity, in Human Umbilical Vein Endothelial Cells, Cells, Cultured (PMID 22246099)
- CB-839 promotes the reaction [the compound results in increased negative regulation of cell population proliferation], in Mammary Glands, Human, Cell Line, Tumor (PMID 31040181)
- the compound inhibits the reaction [Resveratrol affects negative regulation of cell population proliferation], in Colon, Cell Line, Tumor (PMID 23650147)
- the compound results in increased negative regulation of cell population proliferation, in Mammary Glands, Human, Cell Line, Tumor (PMID 31040181)
- the compound inhibits the reaction [cordycepin results in increased negative regulation of lipid biosynthetic process], in Hep G2 Cells (PMID 24286368)
- the compound inhibits the reaction [Resveratrol affects negative regulation of oxidative stress-induced cell death], in T-Lymphocytes, Cells, Cultured (PMID 23829535)
- the compound results in increased negative regulation of protein serine/threonine kinase activity, in Hep G2 Cells (PMID 33838154)
- the compound inhibits the reaction [Agmatine inhibits the reaction [[Palmitic Acid affects nitric oxide metabolic process] which results in decreased abundance of Nitric Oxide]], in Microvessels, Endothelial Cells, Cell Line (PMID 35747990)
- the compound inhibits the reaction [[sodium arsenite affects nitric oxide metabolic process] which results in decreased abundance of Nitric Oxide], in Human Umbilical Vein Endothelial Cells (PMID 38101599)
- the compound inhibits the reaction [[Dexamethasone co-treated with ascorbate-2-phosphate co-treated with beta-glycerophosphoric acid] results in increased osteoblast differentiation], in Dental Pulp, Mesenchymal Stem Cells, Cells, Cultured (PMID 23111315)
- the compound inhibits the reaction [pachymic acid results in increased positive regulation of apoptotic process], in HeLa Cells (PMID 35524978)
- the compound inhibits the reaction [Resveratrol inhibits the reaction [Glucose results in increased positive regulation of apoptotic process]], in Human Umbilical Vein Endothelial Cells (PMID 26188290)
- the compound promotes the reaction [bromopyruvate results in increased positive regulation of apoptotic process], in HL-60 Cells (PMID 24307199)
- the compound promotes the reaction [[triphenylphosphine binds to n-decyl alcohol binds to 2,5-dihydroxybenzoic acid] which results in decreased positive regulation of ATP biosynthetic process], in Mammary Glands, Human, Cell Line, Tumor (PMID 27554043)
- the compound promotes the reaction [[triphenylphosphine binds to n-decyl alcohol binds to protocatechuic acid] which results in decreased positive regulation of ATP biosynthetic process], in Mammary Glands, Human, Cell Line, Tumor (PMID 27554043)
- the compound inhibits the reaction [Nicotine promotes the reaction [Dextran Sulfate results in increased positive regulation of autophagosome assembly]], in Colon, Epithelial Cells, Cells, Cultured (PMID 31926917)
- the compound inhibits the reaction [[Resveratrol results in increased abundance of Calcium] which affects positive regulation of cAMP-dependent protein kinase activity], in Lung, Cell Line, Tumor (PMID 23680031)
- the compound inhibits the reaction [Trifluoperazine results in increased positive regulation of cell death], in Bone and Bones, Cell Line, Tumor (PMID 38360085)
- [Dibutyl Phthalate co-treated with the compound] results in increased positive regulation of cell migration, in Kidney, Epithelial Cells, Cell Line (PMID 37356649)
- the compound inhibits the reaction [Quercetin results in decreased positive regulation of cell population proliferation], in MCF-7 Cells (PMID 19293639)
- the compound inhibits the reaction [Quercetin results in decreased positive regulation of cell population proliferation], in HT29 Cells (PMID 19293639)
- the compound inhibits the reaction [cordycepin results in increased positive regulation of fatty acid oxidation], in Hep G2 Cells (PMID 24286368)
- the compound affects positive regulation of hydrogen peroxide-mediated programmed cell death, in T-Lymphocytes, Cells, Cultured (PMID 23829535)
- the compound inhibits the reaction [SIRT3 protein promotes the reaction [erastin results in increased positive regulation of lipid catabolic process]], in HCT116 Cells (PMID 39291655)
- the compound inhibits the reaction [SIRT3 protein promotes the reaction [RSL3 compound results in increased positive regulation of lipid catabolic process]], in HCT116 Cells (PMID 39291655)
- the compound inhibits the reaction [sulforaphane results in increased positive regulation of lipid catabolic process], in HCT116 Cells (PMID 39291655)
- the compound promotes the reaction [bromopyruvate results in increased positive regulation of necrotic cell death], in HL-60 Cells (PMID 24307199)
- [NOG protein co-treated with the compound co-treated with 4-(5-benzo(1,3)dioxol-5-yl-4-pyridin-2-yl-1H-imidazol-2-yl)benzamide] results in increased positive regulation of neuroepithelial cell differentiation, in Embryonic Stem Cells, Cells, Cultured (PMID 26272509, 28001369)
- the compound inhibits the reaction [Quercetin results in increased positive regulation of p38MAPK cascade], in MCF-7 Cells (PMID 20083342)
- the compound results in decreased positive regulation of peptidyl-threonine phosphorylation, in Lung, Cell Line, Tumor (PMID 27629431)
- the compound results in decreased positive regulation of protein import into nucleus, in Pluripotent Stem Cells, Cells, Cultured (PMID 24154490)
- the compound inhibits the reaction [Nicotine promotes the reaction [Dextran Sulfate results in increased positive regulation of protein serine/threonine kinase activity]], in Colon, Epithelial Cells, Cells, Cultured (PMID 31926917)
- the compound inhibits the reaction [Resveratrol inhibits the reaction [Glucose results in increased positive regulation of reactive oxygen species biosynthetic process]], in Human Umbilical Vein Endothelial Cells (PMID 26188290)
- the compound inhibits the reaction [SIRT3 protein promotes the reaction [erastin results in increased positive regulation of reactive oxygen species biosynthetic process]], in HCT116 Cells (PMID 39291655)
- the compound inhibits the reaction [SIRT3 protein promotes the reaction [RSL3 compound results in increased positive regulation of reactive oxygen species biosynthetic process]], in HCT116 Cells (PMID 39291655)
- the compound inhibits the reaction [sulforaphane results in increased positive regulation of reactive oxygen species biosynthetic process], in HCT116 Cells (PMID 39291655)
- the compound inhibits the reaction [Resveratrol inhibits the reaction [Glucose results in decreased positive regulation of superoxide dismutase activity]], in Human Umbilical Vein Endothelial Cells (PMID 26188290)
- the compound inhibits the reaction [[Penfluridol affects protein import into nucleus] which results in increased import of FOXO3A protein], in Esophagus, Cell Line, Tumor, Cell Nucleus (PMID 35530161)
- the compound inhibits the reaction [allyl sulfide results in increased protein lipidation], in Hep G2 Cells (PMID 37209385)
- the compound inhibits the reaction [allyl sulfide results in increased protein lipidation], in Liver, Cell Line, Tumor (PMID 37209385)
- the compound inhibits the reaction [graphene oxide results in increased protein lipidation], in Neurons, Cell Line, Tumor (PMID 32430275)
- the compound inhibits the reaction [Nicotine promotes the reaction [Dextran Sulfate results in increased protein lipidation involved in autophagosome assembly]], in Colon, Epithelial Cells, Cells, Cultured (PMID 31926917)
- the compound inhibits the reaction [Amino Acids deficiency results in increased proton-transporting ATPase activity, rotational mechanism], in HEK293 Cells, Lysosomes (PMID 32409581)
- the compound results in decreased proton-transporting ATPase activity, rotational mechanism, in HEK293 Cells, Lysosomes (PMID 32409581)
- the compound inhibits the reaction [gastrodin inhibits the reaction [Oleic Acid results in increased reactive oxygen species biosynthetic process]], in Liver, Cell Line (PMID 26634892)
- the compound inhibits the reaction [Genistein results in decreased reactive oxygen species biosynthetic process], in Prostate, Cell Line, Tumor (PMID 20673057)
- the compound promotes the reaction [[Air Pollutants results in increased abundance of Particulate Matter] which results in increased reactive oxygen species biosynthetic process], in Bronchi, Epithelial Cells, Cell Line, Intracellular Space (PMID 29753072)
- Acetylcysteine inhibits the reaction [[the compound affects reactive oxygen species metabolic process] which results in increased abundance of Reactive Oxygen Species], in U937 Cells, Intracellular Space (PMID 31900833)
- the compound affects reactive oxygen species metabolic process, in U937 Cells, Intracellular Space (PMID 31900833)
- [the compound affects reactive oxygen species metabolic process] which results in increased abundance of Reactive Oxygen Species, in U937 Cells, Intracellular Space (PMID 31900833)
- the compound promotes the reaction [[[Glucose co-treated with Palmitic Acid] results in increased reactive oxygen species metabolic process] which results in increased abundance of Reactive Oxygen Species], in Kidney Tubules, Proximal, Cell Line, Transformed (PMID 39265716)
- the compound inhibits the reaction [thymoquinone affects regulation of cAMP-dependent protein kinase activity], in Keratinocytes, Cell Line (PMID 24355171)
- Acetylcysteine inhibits the reaction [the compound affects regulation of mitochondrial membrane potential], in U937 Cells, Mitochondria (PMID 31900833)
- the compound affects regulation of mitochondrial membrane potential, in U937 Cells, Mitochondria (PMID 31900833)
- the compound analog inhibits the reaction [sauchinone affects regulation of mitochondrial membrane potential], in Liver, Cell Line, Tumor (PMID 27871897)
- the compound inhibits the reaction [Drugs, Chinese Herbal inhibits the reaction [[Arachidonic Acid co-treated with Iron] affects regulation of mitochondrial membrane potential]], in Hep G2 Cells (PMID 27916511)
- the compound inhibits the reaction [Plant Extracts inhibits the reaction [[Arachidonic Acid co-treated with Iron] affects regulation of mitochondrial membrane potential]], in Hep G2 Cells (PMID 27916511)
- the compound promotes the reaction [Sirolimus affects regulation of mitochondrial membrane potential], in U937 Cells, Mitochondria (PMID 31900833)
- FOXP3 protein inhibits the reaction [the compound affects regulation of mitochondrial membrane potential], in U937 Cells, Mitochondria (PMID 31900833)
- Sirolimus promotes the reaction [the compound affects regulation of mitochondrial membrane potential], in U937 Cells, Mitochondria (PMID 31900833)
- the compound inhibits the reaction [gastrodin inhibits the reaction [Oleic Acid results in decreased superoxide dismutase activity]], in Liver, Cell Line (PMID 26634892)
- the compound inhibits the reaction [S-allylcysteine inhibits the reaction [Fatty Acids, Nonesterified results in increased triglyceride biosynthetic process]], in Hep G2 Cells (PMID 23465592)
- the compound inhibits the reaction [Agmatine inhibits the reaction [[Palmitic Acid affects triglyceride metabolic process] which results in increased abundance of Triglycerides]], in Microvessels, Endothelial Cells, Cell Line (PMID 35747990)
- the compound inhibits the reaction [nuciferine inhibits the reaction [[Palmitic Acid affects triglyceride metabolic process] which results in increased abundance of Triglycerides]], in Hep G2 Cells (PMID 35565866)
- the compound analog results in decreased viral genome replication, in Fibroblasts, Cells, Cultured (PMID 32273341)
- the compound inhibits the reaction [TDRD7 protein results in decreased viral genome replication], in HEK293 Cells (PMID 32273341)
- the compound results in decreased viral genome replication, in Fibroblasts, Cells, Cultured (PMID 32273341)
- the compound results in decreased viral genome replication, in Connective Tissue, Cell Line, Tumor (PMID 32273341)

Compound: dorsomorphin (MeSH C516138)
